Organism: Homo sapiens

Receptors in cell-cell communication lists:
- PDGFB (Platelet-derived growth factor subunit B): listed by HPMR (via LIANA); most lists have ligand and receptor the other way round
- SIGLEC10 (Sialic acid-binding Ig-like lectin 10): listed by Cellinker (via LIANA)
- SIGLEC9 (Sialic acid-binding Ig-like lectin 9): listed by Cellinker (via LIANA)

Ligand: PDGFRB
Protein name: Platelet-derived growth factor receptor beta